Curated chemical-gene interactions, Comparative Toxicogenomics Database
Organism: Rattus norvegicus

The compound results in increased expression of mRNA:
- Akr1c14, Cyp1a1, Cyp1b1 (PMID 18205319)

The compound binds to protein:
- Ahr (PMID 3024361)

The compound results in increased activity of protein:
- Ahr (PMID 18205319)

Compound: 8-methylbenzanthracene (MeSH C031255)
